L-arginine degradation IX (arginine:pyruvate transaminase pathway) (MetaCyc pathway; reactions matched in BKMS-react)

- (R)-3-amino-2-methylpropionate-pyruvate transaminase (EC 2.6.1.40) [Homo sapiens AGXT2; Mus musculus Agxt2]; serine-pyruvate transaminase (EC 2.6.1.51) [Homo sapiens AGXT; Mus musculus Agxt; Arabidopsis thaliana AGT1]; arginine-pyruvate transaminase (EC 2.6.1.84): L-arginine + pyruvate = 5-guanidino-2-oxopentanoate + L-alanine
   note: natural substrates
   ids: KEGG R08197; MetaCyc RXN-8956; BRENDA BR48810
- 5-guanidino-2-oxopentanoate decarboxylase (EC 4.1.1.75): 5-guanidino-2-oxopentanoate = 4-guanidinobutanal + CO2
   note: natural substrates
   ids: KEGG R03178; MetaCyc 4.1.1.75-RXN; BRENDA BR336
- aminobutyraldehyde dehydrogenase (EC 1.2.1.19) [Homo sapiens ALDH1A1, ALDH9A1, ALDH2; Mus musculus Aldh1a1, Aldh9a1, Aldh2; Escherichia coli K-12 patD, puuC; Arabidopsis thaliana ALDH10A8, ALDH10A9]; aldehyde dehydrogenase (NAD+) (EC 1.2.1.3) [Homo sapiens ALDH1A1, ALDH1B1, ALDH3A2, ALDH3B2, ALDH7A1, ALDH9A1, ALDH2; Mus musculus Aldh1a1, Aldh1a7, Aldh1b1, Aldh3a2, Aldh3b2, Aldh3b3, Aldh7a1, Aldh9a1, Aldh2; Saccharomyces cerevisiae S288C ALD2, ALD3, HFD1; Arabidopsis thaliana ALDH22A1, ALDH2B4, ALDH2B7, ALDH2C4, ALDH3F1, ALDH3H1, ALDH3I1, ALDH7B4; Bacillus subtilis subsp. subtilis str. 168 ywdH, aldX, dhaS, aldY]; 4-trimethylammoniobutyraldehyde dehydrogenase (EC 1.2.1.47) [Homo sapiens ALDH9A1; Mus musculus Aldh9a1; Arabidopsis thaliana ALDH10A8, ALDH10A9]; gamma-guanidinobutyraldehyde dehydrogenase (EC 1.2.1.54) [Arabidopsis thaliana ALDH10A8, ALDH10A9]; betaine-aldehyde dehydrogenase (EC 1.2.1.8) [Homo sapiens ALDH7A1; Mus musculus Aldh7a1; Escherichia coli K-12 betA, betB; Arabidopsis thaliana ALDH10A8, ALDH10A9; Bacillus subtilis subsp. subtilis str. 168 gbsA]: 4-guanidinobutanal + NAD+ + H2O = 4-guanidinobutanoate + NADH + H+
   note: natural substrates
   ids: KEGG R03177; MetaCyc 1.2.1.54-RXN; SABIO-RK 3007; BRENDA BR29413
- D-arginase (EC 3.5.3.10); Guanidinopropionase (EC 3.5.3.17) [Homo sapiens AGMAT; Mus musculus Agmat]; guanidinoacetase (EC 3.5.3.2); guanidinobutyrase (EC 3.5.3.7) [Homo sapiens AGMAT; Mus musculus Agmat]: 4-guanidinobutanoate + H2O = 4-aminobutanoate + urea
   note: natural substrates
   ids: KEGG R01990; MetaCyc GUANIDINOBUTYRASE-RXN; SABIO-RK 2030; BRENDA BR22731
Gene names in square brackets are Swiss-Prot proteins with that EC number.